Inhibition, Cytochrome P450 enzyme (CYP17A1) activity leads to Reduction, dehydroepiandrosterone
Key event relationship 1878, AOP-Wiki
Upstream event: Inhibition, Cytochrome P450 enzyme (CYP17A1) activity
Downstream event: Reduction, dehydroepiandrosterone

Taxa (evidence): mammals (high)
Life stages: All life stages (high)
Sex: Mixed (high)

Part of:
- Inhibition of 17α-hydrolase/C 10,20-lyase (Cyp17A1) activity leads to birth reproductive defects (cryptorchidism) in male (mammals) (AOP 288)

Description:
This key event relationship (KER) links inhibition of CYP17A1 activity to decreased dehydroepiandrosterone (DHEA) levels.
CYP17A1 plays a dual role in DHEA synthesis, as is performs both a 17α-hydroxylation and 17,20-lyase transformation. This leads to the transformation of pregnenolone to 17-OH-pregnenolone and 17-OH-pregnenolone to DHEA, respectively (Burris-Hiday & Scott, 2021; Miller & Auchus, 2011, 2019; Peng et al., 2019; Wróbel et al., 2023). If either of these reactions are inhibited, it can lead to decreased DHEA levels.

Evidence collection:
The KER describes a generally recognized and understood process, i.e. canonical knowledge. The aim of the literature search was therefore to identify review articles and book chapters that summarise
the canonical knowledge. PubMed was searched using key words related to steroidogenesis. The search was restricted to reviews from the last 10 years.

Biological plausibility:
The biological plausibility of this KER is considered high.
The CYP17A1 enzyme facilitates two reactions in the process of DHEA synthesis. A 17α-hydroxylase reaction that converts pregnenolone to 17-OH-pregnenolone and a 17,20-lyase reaction that converts 17-OH-pregnenolone to DHEA. The 17α-hydroxylase reactions take place at the C17 of pregnenolone, whereas the lyase reaction leads to a breakage between the C17 and C20 of 17-OH-pregnenolone. Both reactions are dependent on the cofactor P450 oxidoreductase, where the lyase reaction is also dependent on the cofactor cytochrome B5 (Burris-Hiday & Scott, 2021; Miller & Auchus, 2011, 2019; Peng et al., 2019; Wróbel et al., 2023).
CYP17A1 is expressed in the testis, ovary, adrenal, but also in the placenta, heart, adipose, liver, brain, and kidney tissue depending on species (Zirkin & Papadopoulos, 2018). Specifically, CYP17A1 is expressed in the testicular Leydig cells, in the ovarian Theca cells and in the zona reticularis and zona fasciculate of the adrenal gland (Chatuphonprasert et al., 2018; Odermatt et al., 2016; Peng et al., 2019; Petrunak et al., 2014; Storbeck et al., 2011; Wróbel et al., 2023).
The lyase reaction leading to DHEA from 17-OH-pregnenolone is dominant in humans and primates compared to rodents (Lawrence et al., 2022; Miller & Auchus, 2011).

Empirical evidence:
A major empirical evidence came from CYP17 knock down cell studies. In 2005, Liu Y., Yao ZX., and Papadopoulos V. showed that MA-10 CYP17 knock down cells synthesize much less pregnenolone and DHEA compared with MA-10 wild type cells. In this study, de novo endogenous cholesterol synthesis was blocked with the 3-hydroxy-3-methylglutaryl-coenzyme A (HMG-CoA) reductase inhibitor lovastatin. After cells incubation with a radiolabeled cholesterol precursor ([3H]mevalonactone), progesterone and DHEA were fractionned using HPLC and identify using standards. After quantification by liquid scintillation spectrometry, results indicated that the MA-10CYP17KD cells synthesize much less pregnenolone, progesterone and DHEA. These results enable to highlight the important factor of CYP17a1 in 17-OH-pregnenolone conversion to DHEA.

Uncertainties and inconsistencies:
The mentioned study is based on MA-10 mouse tumor Leydig cells. Even though mouse is the prefered animal model for reproductive studies, a human-cell based study would be stronger.

Taxonomic applicability:
This KE is applicable for both sexes, across developmental stages into adulthood, and across mammalian taxa.

References:
Burris-Hiday, S. D., & Scott, E. E. (2021). Steroidogenic cytochrome P450 17A1 structure and function. Molecular and Cellular Endocrinology, 528. https://doi.org/10.1016/j.mce.2021.111261
Chatuphonprasert, W., Jarukamjorn, K., & Ellinger, I. (2018). Physiology and pathophysiology of steroid biosynthesis, transport and metabolism in the human placenta. In Frontiers in Pharmacology (Vol. 9, Issue SEP). Frontiers Media S.A. https://doi.org/10.3389/fphar.2018.01027
Lawrence, B. M., O’Donnell, L., Smith, L. B., & Rebourcet, D. (2022). New Insights into Testosterone Biosynthesis: Novel Observations from HSD17B3 Deficient Mice. In International Journal of Molecular Sciences (Vol. 23, Issue 24). MDPI. https://doi.org/10.3390/ijms232415555 Miller, W. L., & Auchus, R. J. (2011). The molecular biology, biochemistry, and physiology of human steroidogenesis and its disorders. Endocrine Reviews, 32(1), 81–151. https://doi.org/10.1210/er.2010-0013
Miller, W. L., & Auchus, R. J. (2019). The “backdoor pathway” of androgen synthesis in human male sexual development. PLoS Biology, 17(4). https://doi.org/10.1371/journal.pbio.3000198
Odermatt, A., Strajhar, P., & Engeli, R. T. (2016). Disruption of steroidogenesis: Cell models for mechanistic investigations and as screening tools. In Journal of Steroid Biochemistry and Molecular Biology (Vol. 158, pp. 9–21). Elsevier Ltd. https://doi.org/10.1016/j.jsbmb.2016.01.009
Peng, Z., Xueb, G., Chen, W., & Xia, S. (2019). Environmental inhibitors of the expression of cytochrome P450 17A1 in mammals. In Environmental Toxicology and Pharmacology (Vol. 69, pp. 16–25). Elsevier B.V. https://doi.org/10.1016/j.etap.2019.02.007
Petrunak, E. M., DeVore, N. M., Porubsky, P. R., & Scott, E. E. (2014). Structures of human steroidogenic cytochrome P450 17A1 with substrates. Journal of Biological Chemistry, 289(47), 32952–32964. https://doi.org/10.1074/jbc.M114.610998
Storbeck, K. H., Swart, P., Africander, D., Conradie, R., Louw, R., & Swart, A. C. (2011). 16α-Hydroxyprogesterone: Origin, biosynthesis and receptor interaction. In Molecular and Cellular Endocrinology (Vol. 336, Issues 1–2, pp. 92–101). https://doi.org/10.1016/j.mce.2010.11.016
Wróbel, T. M., Jørgensen, F. S., Pandey, A. V., Grudzińska, A., Sharma, K., Yakubu, J., & Björkling, F. (2023). Non-steroidal CYP17A1 Inhibitors: Discovery and Assessment. In Journal of Medicinal Chemistry (Vol. 66, Issue 10, pp. 6542–6566). American Chemical Society. https://doi.org/10.1021/acs.jmedchem.3c00442
Zirkin, B. R., & Papadopoulos, V. (2018). Leydig cells: Formation, function, and regulation. In Biology of Reproduction (Vol. 99, Issue 1, pp. 101–111). Oxford University Press. https://doi.org/10.1093/biolre/ioy059